# SMURF1
Type: protein
Organism: Homo sapiens
Identifier: Q9HCE7
Protein name: E3 ubiquitin-protein ligase SMURF1

Curated causal relations that act on it:
1. SMAD6 (SMAD family member 6) up-regulates the activity of SMURF1 by binding.
  Evidence (PMID 19561075; Homo sapiens, HEK-293 cell): Smad6 mediates Tbx6 ubiquitination and proteasomal degradation. Tbx6 forms a ternary complex with Smad6 and Smurf1. Here, we report that Tbx6 interacts directly with Smad6, an inhibitory Smad that antagonizes the BMP signal. This interaction is mediated through the Mad homology 2 (MH2) domain of Smad6 and residues 90-180 of Tbx6. We demonstrate that Smad6 facilitates the degradation of Tbx6 protein through recruitment of Smurf1, a ubiquitin E3 ligase.
2. SMAD7 (SMAD family member 7) up-regulates the activity of SMURF1 by binding.
  Evidence (PMID 11278251; Chlorocebus aethiops, COS-7 cell): Here we show that Smurf1, an E3 ubiquitin ligase for bone morphogenetic protein-specific Smads, also interacts with Smad7 and induces Smad7 ubiquitination and translocation into the cytoplasm. In addition, Smurf1 associates with TbetaR-I via Smad7, with subsequent enhancement of turnover of TbetaR-I and Smad7.
3. AKT1 (RAC-alpha serine/threonine-protein kinase) up-regulates the activity of SMURF1 by phosphorylation at Thr145 (QTRDRIGtGGSVVDC).
  Evidence (PMID 27036023; Homo sapiens): Furthermore, phosphorylation of Smurf1 by Akt1 was carried out specifically on the T145 residue, as mutation of this site abolished recognition of Smurf1 by the Akt1 phosphorylation motif antibody (Figure 5D). We also identified that Smurf1 itself is targeted for phosphorylation by Akt1 and Akt2, regulating its stability.
4. SMAD7 (SMAD family member 7) up-regulates the activity of SMURF1 by relocalization.
  Evidence (PMID 19352540; Homo sapiens): Smad7 also recruits the HECT type of E3 ubiquitin ligases, Smurf1 and Smurf2. It binds to Smurfs in the nucleus and translocates into the cytoplasm in response to TGF-_ and recruits the ubiquitin ligases to the activated type I receptor ALK5/T_RI, leading to the degradation of the receptor through the proteasomal pathway.
  Evidence (PMID 21791611; Homo sapiens): One of the major mechanisms underlying the inhibitory effect of Smad7 on TGF-_ signaling operates through accelerating T_RI turnover by recruiting ubiquitin E3 ligases such as Smurf1 and Smurf2
5. FOXO1 (Forkhead box protein O1) up-regulates the quantity of SMURF1 by transcriptional regulation.
  Evidence (PMID 21798082; Mus musculus, skeletal muscle): FoxO factors are required for the transcriptional regulation of the ubiquitin ligases atrogin-1, also called muscle atrophy F-box (MAFbx) and muscle ring finger 1 (MuRF1), leading to the ubiquitylation of myosin and other muscle proteins (see below), and their degradation via the proteasome
  Evidence (PMID 15125842; Mus musculus, C2C12 cell): The IGF-1/PI3K/Akt pathway, which has been shown to induce hypertrophy, prevents induction of requisite atrophy mediators, namely the muscle-specific ubiquitin ligases MAFbx and MuRF1. Moreover, the mechanism for this inhibition involves Akt-mediated inhibition of the FoxO family of transcription factors;
6. Ub:E2 (complex: E2 conjugating enzyme, Ubiquitin) up-regulates the activity of SMURF1 by ubiquitination.
  Evidence (PMID 34199813; Homo sapiens): The ubiquitination process is mediated sequentially by three classes of enzymes consisting of a Ub-activating enzyme E1, a Ub-conjugating enzyme E2, and a Ub ligase E3. Ub is first activated by E1 in an adenosine 5′-triphosphate (ATP)-dependent manner t
7. FBXO3 (F-box only protein 3) destabilizes SMURF1 by binding.
  Evidence (PMID 25721664; Homo sapiens, HEK-293 cell): F-box protein Fbxo3 targets Smurf1 ubiquitin ligase for ubiquitination and degradation. Here we show that another F-box protein Fbxo3, belonging to the FBXO type protein family, also interacts with and targets Smurf1 for poly-ubiquitination and proteasomal degradation. The SCF complex is composed of F-box protein, Skp1, Cullin1 (Cul1) and ROC1. Fbxo3, whose substrates are few, forms SCF Fbxo3 ubiquitin ligase and regulates the degradations of Fbxl2, p62, HIPK2 and p300 through the ubiquitin-proteasome pathway.
8. Cullin 1-RBX1-Skp1 (complex: RBX1, SKP1, CUL1) destabilizes SMURF1 by polyubiquitination.
  Evidence (PMID 25721664; Homo sapiens, HEK-293 cell): F-box protein Fbxo3 targets Smurf1 ubiquitin ligase for ubiquitination and degradation. Here we show that another F-box protein Fbxo3, belonging to the FBXO type protein family, also interacts with and targets Smurf1 for poly-ubiquitination and proteasomal degradation. The SCF complex is composed of F-box protein, Skp1, Cullin1 (Cul1) and ROC1. Fbxo3, whose substrates are few, forms SCF Fbxo3 ubiquitin ligase and regulates the degradations of Fbxl2, p62, HIPK2 and p300 through the ubiquitin-proteasome pathway.
9. hsa-miR-424-5p (microRNA) destabilizes SMURF1 by post transcriptional regulation.
  Evidence (PMID 39850720; Homo sapiens, HEK-293T cell): Mechanistically, it was found that miR-424-5p downregulated the expression of SMURF1 to regulate the expression of ING2 and p53, thereby modulating CDDP resistance in GC.